Pathway figure: Alkyne–azide cycloaddition analogues of dehydrozingerone as potential anti-prostate cancer inhibitors via the PI3K/Akt/NF-kB pathway
Paper: PMC6072283
